[ribosomal protein uS5]-alanine N-acetyltransferase
EC 2.3.1.267
Class: Transferases > Acyltransferases > Transferring groups other than aminoacyl groups
Systematic name: acetyl-CoA:N-terminal L-alanyl-[uS5 protein of 30S ribosome] N-acetyltransferase
Also called: rimJ (gene name)

Reaction
* acetyl-CoA + an N-terminal L-alanyl-[uS5 protein of 30S ribosome] = CoA + an N-terminal N-acetyl-L-alanyl-[uS5 protein of 30S ribosome]

Reactions in KEGG
* Acetyl-CoA + Ribosomal-protein L-alanine <=> CoA + Ribosomal-protein N-acetyl-L-alanine (R04316)

Substrates
* acetyl-CoA; N-terminal L-alanyl-[uS5 protein of 30S ribosome]

Products
* CoA; N-terminal N-acetyl-L-alanyl-[uS5 protein of 30S ribosome]

Comment
* The enzyme, characterized from bacteria, is specific for protein uS5, a component of the 30S ribosomal subunit. It also plays a role in maturation of the 30S ribosomal subunit. cf. EC 2.3.1.266, [ribosomal protein bS18]-alanine N-acetyltransferase.

Orthologs
* [ribosomal protein S5]-alanine N-acetyltransferase (rimJ, K03790): E. coli rimJ

History
* EC 2.3.1.267 created 1990 as EC 2.3.1.128, part transferred 2018 to EC 2.3.1.267, modified 2023

References
* Yoshikawa A et al. Cloning and nucleotide sequencing of the genes rimI and rimJ which encode enzymes acetylating ribosomal proteins S18 and S5 of Escherichia coli K12. Mol Gen Genet 209:481-8 (1987) PMID:2828880
* Roy-Chaudhuri B et al. Suppression of a cold-sensitive mutation in ribosomal protein S5 reveals a role for RimJ in ribosome biogenesis. Mol Microbiol 68:1547-59 (2008) PMID:18466225
* Roy-Chaudhuri B et al. Appropriate maturation and folding of 16S rRNA during 30S subunit biogenesis are  critical for translational fidelity. Proc Natl Acad Sci U S A 107:4567-72 (2010) PMID:20176963
